N(7)-methylguanine-tRNA biosynthesis in Clostridium botulinum (strain Okra / Type B1)

Class: tRNA modification

Member: tRNA (guanine-N(7)-)-methyltransferase, gene trmB (CLD_0249), UniProt B1IEK9, EC 2.1.1.33
  guanosine(46) in tRNA + S-adenosyl-L-methionine = N(7)-methylguanosine(46) in tRNA + S-adenosyl-L-homocysteine [RHEA:42708]
  Function: Catalyzes the formation of N(7)-methylguanine at position 46 (m7G46) in tRNA.
  Evidence for the pathway: by sequence model
